Complex: FLT1-RACK1 complex
Species: Homo sapiens
Database: CORUM
Description: The scaffolding protein RACK1 binds to Flt1 and functions as an important regulator of VEGF-triggered migration of endothelial cells and macrophages, whereas VEGF-driven cell proliferation is unaffected. Although RACK1 is constitutively associated with Flt1, the amount of the FLT1-RACK1 complex increased following stimulation with VEGF.
Functions: regulation of cell migration; vascular endothelial growth factor signaling pathway; vascular endothelial growth factor receptor signaling pathway
Cell line: HEK293T cells; AG1-G1-Flt1 cells exposed to VEGF
Purification: anti bait coimmunoprecipitation; anti tag coimmunoprecipitation
Reference: PMID 21212275

Subunits (2):
- RACK1 (receptor for activated C kinase 1): Small ribosomal subunit protein RACK1
- FLT1 (fms related receptor tyrosine kinase 1): Vascular endothelial growth factor receptor 1
